benzo(a)pyrene 7,8-diol-9,10-epoxide-N2-deoxyguanosine
organism not stated, Comparative Toxicogenomics Database, MeSH C418058

Effects on cell and tissue processes:
- [7,8-Dihydro-7,8-dihydroxybenzo(a)pyrene 9,10-oxide results in increased cellular response to DNA damage stimulus] which results in increased abundance of benzo(a)pyrene 7,8-diol-9,10-epoxide-N2-deoxyguanosine, in Skin, Cell Line, Tumor (PMID 30430156)
